D-arginine dehydrogenase (EC 1.4.99.6): catalytic mechanism

D-arginine dehydrogenase (DADH) is a flavin-dependent oxidoreductase. It is a member of the structural family consisting of D-amino acid oxidase, sarcosine oxidase, dimethyl glycine oxidase, and glycine oxidase. The enzyme has broad substrate specificity towards D-amino acids, particularly with cationic and hydrophobic D-amino acids. DADH and L-arginine dehydrogenase (LADH) make up a two-enzyme system involved in D- to L-arginine racemisation in pseudomonads and related species and both enzymes are products of the dauBAR operon, by D-arginine and D-lysine. Crystallographic data shows that DADH from Pseudomonas aeruginosa (PaDADH) contains an active site loop L1 with two flexible segments that span the FAD-binding site and the substrate-binding site. It can occupy two distinct conformations, an open conformation competent for substrate binding and a closed conformation which is catalytically relevant and ligand-bound.
Reference protein: FAD-dependent catabolic D-arginine dehydrogenase DauA, dauA (Q9HXE3) of Pseudomonas aeruginosa (strain ATCC 15692 / DSM 22644 / CIP 104116 / JCM 14847 / LMG 12228 / 1C / PRS 101 / PAO1)
Reaction: D-argininium(1+) (CHEBI:32689) + water (CHEBI:15377) + FAD2- (CHEBI:X00681) => 5-guanidino-2-oxopentanoic acid zwitterion (CHEBI:58489) + ammonium (CHEBI:28938) + FADH3- (CHEBI:X00682) + hydron (CHEBI:15378)

Catalytic residues:
- Tyr53 (Tyr1053 in PDB 3nye chain A, CATH 3.50.50.60): transition state stabiliser
- Tyr249 (Tyr1249 in PDB 3nye chain A, CATH 3.30.9.10): transition state stabiliser
- Glu87 (Glu1087 in PDB 3nye chain A, CATH 3.30.9.10): electrostatic stabiliser
- His48 (His1048 in PDB 3nye chain A, CATH 3.50.50.60): increase acidity
- Ser45 (Ser1045 in PDB 3nye chain A, CATH 3.50.50.60): steric role
- Ala46 (Ala1046 in PDB 3nye chain A, CATH 3.50.50.60): steric role

Mechanism proposal 1 (rating 3 of 3): Hydride transfer mechanism supported by kinetic studies. In principle, transfer of an electron and a hydrogen atom from the substrate to the flavin is possible, but there is no evidence for presence of a radical as of yet. Deprotonation of the substrate α-amine occurs first, triggering CH bond cleavage through hydride transfer to the flavin N5 atom. Subsequent hydrolysis forms 5-guanidino-2-oxopentanoic acid and ammonia.
Step 1. Deprotonation of the substrate α-amine, triggering CH bond cleavage in the next step.
Step 2. CH bond cleavage through the transfer of a hydride ion from the substrate to the flavin N5 atom.
Step 3. Non-enzymatic hydrolysis of intermediate iminoacid to α-keto acid and ammonia. Begins with the addition of water.
Step 4. Proton transfer.
Step 5. Elimination of ammonia.
Step 6. Deprotonation to form final product.
Chemical components: bimolecular nucleophilic addition, overall product formed, hydride transfer, hydrolysis, cofactor used, intermediate formation, reaction occurs outside the enzyme, proton transfer, intramolecular elimination
References: Mechanistic and computational studies of the reductive half-reaction of tyrosine to phenylalanine active site variants of D-arginine dehydrogenase. (PMID:25243743); Amine oxidation by d-arginine dehydrogenase in Pseudomonas aeruginosa. (PMID:28625766); Insights on the mechanism of amine oxidation catalyzed by D-arginine dehydrogenase through pH and kinetic isotope effects. (PMID:21999550); Importance of glutamate 87 and the substrate α-amine for the reaction catalyzed by D-arginine dehydrogenase. (PMID:25637657); Atomic-resolution structure of an N5 flavin adduct in D-arginine dehydrogenase. (PMID:21707047)

Mechanism proposal 2 (rating 1 of 3): A strong active site base abstracts the substrate α-proton with a pKa of ∼17. The resulting carbanion reacts with the flavin N5 atom, forming a covalent N5-flavin adduct. Cleavage of the substrate NH bond occurs stepwise with respect to CH bond cleavage, after formation of a covalent adduct with the flavin. Kinetic data suggesting NH and CH bond cleavage occur synchronously is not consistent with this mechanism.
Step 1. Deprotonation of the substrate α-amine.
Step 2. Resulting carbanion reacts with the flavin N5 atom forming a covalent N5-flavin adduct.
Step 3. Deprotonation of amine and cleavage of covalent N5-flavin adduct.
Step 4. Non-enzymatic hydrolysis of intermediate iminoacid to α-keto acid and ammonia. Begins with the addition of water.
Step 5. Proton transfer.
Step 6. Elimination of ammonia.
Step 7. Deprotonation to form final product.
Chemical components: bimolecular nucleophilic addition, intermediate terminated, inferred reaction step, hydrolysis, native state of cofactor is not regenerated, intermediate formation, aromatic unimolecular elimination by the conjugate base, reaction occurs outside the enzyme, proton transfer, intramolecular elimination
References: Mechanistic and computational studies of the reductive half-reaction of tyrosine to phenylalanine active site variants of D-arginine dehydrogenase. (PMID:25243743)

Mechanism proposal 3 (rating 1 of 3): A polar nucleophilic attack of the lone pair of electrons of the substrate α-amine at the flavin C4a atom may form a covalent C4a-flavin adduct. Cleavage of the substrate NH bond would occur stepwise with respect to CH bond cleavage, before formation of a covalent adduct with the flavin. Kinetic data suggesting NH and CH bond cleavage occur synchronously is not consistent with this mechanism.
Step 1. Deprotonation of the substrate α-amine.
Step 2. Polar nucleophilic attack of the lone pair of electrons of the substrate α-amine at the flavin C4a atom forming a covalent C4a-flavin adduct.
Step 3. Cleavage of covalent C4a-flavin adduct.
Step 4. Non-enzymatic hydrolysis of intermediate iminoacid to α-keto acid and ammonia. Begins with the addition of water.
Step 5. Proton transfer.
Step 6. Elimination of ammonia.
Step 7. Deprotonation to form final product.
Chemical components: bimolecular nucleophilic addition, intermediate terminated, hydrolysis, native state of cofactor is not regenerated, unimolecular elimination by the conjugate base, cofactor used, intermediate formation, reaction occurs outside the enzyme, proton transfer, intramolecular elimination
References: Mechanistic and computational studies of the reductive half-reaction of tyrosine to phenylalanine active site variants of D-arginine dehydrogenase. (PMID:25243743)
